Reaction: Glycine + Salicyl-CoA <-> Coenzyme A + N-Salicylglycine (SABIO-RK)
MetaNetX Reaction: MNXR131627

Homo sapiens: glycine N-acyltransferase (EC 2.3.1.13), GLYAT (Q6IB77). Source: Purification to homogeneity of mitochondrial acyl coa:glycine n-acyltransferase from human liver (PMID 7802672).
  Glycine + Salicyl-CoA => N-Salicylglycine + Coenzyme A; tissue liver; rate law Michaelis-Menten; pH 8; concentration(Glycine) 0.2 M, Km(Salicyl-CoA) 0.0837 M, Vmax 0.0001683 mol s^-1 g^-1
Ovis aries: glycine N-acyltransferase (EC 2.3.1.13). Source: Purification to homogeneity of mitochondrial acyl coa:glycine n-acyltransferase from human liver (PMID 7802672).
  Glycine + Salicyl-CoA => N-Salicylglycine + Coenzyme A; tissue liver; rate law Michaelis-Menten; pH 8; Km(Salicyl-CoA) 0.0356 M, Vmax 0.0002433 mol s^-1 g^-1, concentration(Glycine) 0.2 M